Pathway figure: Scheme of apoptosis pathways
Paper: How to target apoptosis signaling pathways for the treatment of pediatric cancers. Simone Fulda. Front Oncol. 2013;3:22. PMC3572677, F1
Possible Homo sapiens genes, matched automatically to the figure's text: FADD, BID, XIAP

Caption: Scheme of apoptosis pathways. There are two key apoptosis signaling pathways, i.e., the death receptor (extrinsic) pathway and the mitochondrial (intrinsic) pathway. Stimulation of death receptors by their cognate ligands leads to activation of caspase-8, which either directly activates downstream caspases or initiates the mitochondrial pathway by cleaving Bid. Engagement of the intrinsic pathway results in the release of mitochondrial proteins such as cytochrome c or Smac into the cytosol, which in turn promotes activation of caspase-3 and apoptosis.
